Importance of estradiol for body weight regulation in women
The importance of estradiol for body weight regulation in women. Pilar Vigil, et al. Front Endocrinol (Lausanne). 2022;13:951186. PMC9677105, F1

Potential interaction between meal-related gastrointestinal signals and estradiol on control of the body weight in women. Meal-related gastrointestinal signals (CCK, GLP-1, others) act through a paracrine-neuronal pathway (shown in purple and red). These meal-related gastrointestinal signals act paracrinally upon vagal afferent neurons (VAN). The VANs activate secondary neurons located in the NTS, in the brainstem. The NTS integrates a variety of peripheral signals, and in turn activates tertiary neurons located in different nuclei in the hypothalamus. These hypothalamic nuclei control feeding behavior. Circulating estradiol (shown in green) modulates the responsiveness to these gastrointestinal satiety signals by acting on all levels of this paracrine-neuronal pathway: The VAN, NTS and the hypothalamic nuclei. Gastrointestinal satiety signals also act directly upon the hypothalamic nuclei through a hormonal pathway (shown in purple). Additionally, estradiol (green) has a direct anorexigenic effect at the level of the hypothalamic nuclei (PVH, LH and ARC), thereby reducing food intake. Metabolic signals such as insulin and leptin also influence centers in the hypothalamus to regulate body weight. Brown adipose tissue (BAT) thermogenesis contributes to regulation of body weight by increasing energy expenditure. Estradiol acts all three points of the VMH-SNS-BAT pathway to increase thermogenesis. Within the VMH hypothalamic nucleus, estradiol acts by inhibiting AMPK. Thus, estradiol increases energy expenditure by increasing BAT thermogenesis, and WAT browning. This, in combination with estradiol’s effects to decrease food intake, can result in weight loss. NST, nucleus of the solitary tract; DMH, dorsomedial hypothalamus; LH, lateral hypothalamus; PVH, paraventricular hypothalamus; ARC, arcuate nucleus; VMH, ventromedial hypothalamus; BAT, brown adipose tissue; WAT, white adipose tissue.
